NAD metabolism in Homo sapiens
Subsystem of Recon3D flux-consistent model, a genome-scale metabolic model of Homo sapiens, version 3.01. It holds 27 reactions and 29 genes.

1. NAD Nucleosidase, Extracellular, EC 3.2.2.5
   Water + Nicotinamide Adenine Dinucleotide -> Proton + Adenosine-5'-Diphosphate-Ribose + Nicotinamide  (extracellular space)
   Genes: CD38
   Evidence: PMID 8394137

2. NADP Nucleosidase, EC 3.2.2.6
   Water + Nicotinamide Adenine Dinucleotide Phosphate -> Proton + Adenosine-5'-Diphosphate-D-Ribose 2-Phosphate + Nicotinamide  (cytosol)
   Evidence: PMID 8382685
   Note: See EC 3.2.2.5 for NAD nucleosidase

3. Nicotinamide Ribotide (NMN) Synthetase, EC 2.4.2.12
   Proton + Nicotinamide + 5-Phospho-Alpha-D-Ribose 1-Diphosphate -> Diphosphate + Nicotinamide Ribotide  (cytosol)
   Genes: NAMPT
   Evidence: PMID 19513556

4. Nicotinamide-Nucleotide Adenylyltransferase, EC 2.7.4.6
   Proton + Adenosine Triphosphate + Nicotinamide Ribotide <-> Nicotinamide Adenine Dinucleotide + Diphosphate  (cytosol)
   Genes: NMNAT3 or NMNAT2 or NMNAT2

5. Nicotinamide-D-Ribonucleotide Amidohydrolase, EC 3.5.1.42
   Water + Nicotinamide Ribotide <-> Ammonium + Nicotinate D-Ribonucleotide  (cytosol)
   Evidence: PMID 7021549

6. Nicotinate D-Ribonucleotide:Pyrophosphate Phosphoribosyltransferase, EC 2.4.2.11
   Diphosphate + Nicotinate D-Ribonucleotide <-> Proton + Nicotinate + 5-Phospho-Alpha-D-Ribose 1-Diphosphate  (cytosol)
   Genes: NAPRT or QPRT
   Evidence: PMID 17604275

7. Nucleotide Phosphatase, EC 2.4.2.1
   Proton + Nicotinate + Alpha-D-Ribose 1-Phosphate -> Orthophosphate + Nicotinate D-Ribonucleoside  (cytosol)
   Genes: PNP

8. Nicotinate D-Ribonucleoside Kinase, EC 2.7.4.6
   Adenosine Triphosphate + Nicotinate D-Ribonucleoside -> Proton + Adenosine Diphosphate + Nicotinate D-Ribonucleotide  (cytosol)
   Note: no gene or enzyme name known (in kegg) but reaction has to take place. IT

9. Deamino-NAD+ Nucleotidohydrolase, EC 3.6.1.9
   Water + Deamino-Nad+ <-> 2 Proton + Adenosine Monophosphate + Nicotinate D-Ribonucleotide  (cytosol)
   Genes: (ENPP3 and NUDT12) or (ENPP1 and NUDT12)
   Evidence: PMID 11579996, 11946484

10. Nicotinate-Nucleotide Adenylyltransferase, EC 2.7.7.18
   Proton + Adenosine Triphosphate + Nicotinate D-Ribonucleotide -> Diphosphate + Deamino-Nad+  (cytosol)
   Genes: NMNAT3 or NMNAT2 or NMNAT2 or NMNAT1
   Evidence: PMID 12574164, 14516279

11. NAD Synthase (Glutamine-Hydrolysing), EC 6.3.5.1
   Water + Adenosine Triphosphate + L-Glutamine + Deamino-Nad+ -> Proton + Nicotinamide Adenine Dinucleotide + L-Glutamate + Adenosine Monophosphate + Diphosphate  (cytosol)
   Genes: NADSYN1

12. Deamido-NAD+:Ammonia Ligase (AMP-Forming), EC 6.3.5.1
   Ammonium + Adenosine Triphosphate + Deamino-Nad+ -> Proton + Nicotinamide Adenine Dinucleotide + Adenosine Monophosphate + Diphosphate  (cytosol)
   Genes: NADSYN1

13. Nicotinate D-Ribonucleotide Phosphohydrolase, EC 3.1.3.5
   Water + Nicotinate D-Ribonucleotide -> Orthophosphate + Nicotinate D-Ribonucleoside  (cytosol)
   Genes: NT5C2 or NT5C or NT5C1B or NT5C1B or NT5C1A or NT5C3A or NT5E

14. Nicotinate-Nucleotide Diphosphorylase (Carboxylating), EC 2.4.2.19
   2 Proton + 5-Phospho-Alpha-D-Ribose 1-Diphosphate + Quinolinic Acid -> Carbon Dioxide + Diphosphate + Nicotinate D-Ribonucleotide  (cytosol)
   Genes: QPRT
   Evidence: PMID 20206212

15. Nicotinamide N-Methyltransferase, EC 2.1.1.1
   S-Adenosyl-L-Methionine + Nicotinamide -> 1-Methylnicotinamide + S-Adenosyl-L-Homocysteine  (cytosol)
   Genes: NNMT
   Evidence: PMID 8182091

16. Purine-Nucleoside Phosphorylase, EC 2.4.2, 2.4.2.1
   Orthophosphate + N-Ribosylnicotinamide <-> Proton + Nicotinamide + Alpha-D-Ribose 1-Phosphate  (cytosol)
   Genes: PNP
   Evidence: PMID 14704851, 9030766

17. Transport of NADP Nucleosidase, Extracellular, EC 3.2.2.6
   Water + Nicotinamide Adenine Dinucleotide Phosphate -> Proton + Adenosine-5'-Diphosphate-D-Ribose 2-Phosphate + Nicotinamide  (extracellular space)
   Genes: CD38
   Evidence: PMID 8394137
   Note: See EC 3.2.2.5 for NAD nucleosidase

18. Nicotinamide-Nucleotide Adenylyltransferase, Mitochondrial, EC 2.7.7.1
   Proton + Adenosine Triphosphate + Nicotinamide Ribotide -> Nicotinamide Adenine Dinucleotide + Diphosphate  (mitochondrion)
   Genes: NMNAT3
   Evidence: PMID 12574164

19. Nicotinamide-Nucleotide Adenylyltransferase, EC 2.7.7.1
   Adenosine Triphosphate + Proton + Nicotinamide Ribotide -> Diphosphate + Nicotinamide Adenine Dinucleotide  (nucleus)
   Genes: NMNAT1
   Evidence: PMID 11027696, 11248244, 12574164

20. Nicotinate-Nucleotide Adenylyltransferase, EC 2.7.7.18
   Adenosine Triphosphate + Proton + Nicotinate D-Ribonucleotide -> Diphosphate + Deamino-Nad+  (nucleus)
   Genes: NMNAT1
   Evidence: PMID 11027696, 12574164

21. Deamido-NAD+:Ammonia Ligase (AMP-Forming), EC 6.3.5.1
   Adenosine Triphosphate + Ammonium + Deamino-Nad+ -> Diphosphate + Proton + Nicotinamide Adenine Dinucleotide + Adenosine Monophosphate  (nucleus)
   Genes: NADSYN1

22. Ribosylnicotinamide Kinase, EC 2.7.1.22
   Adenosine Triphosphate + N-Ribosylnicotinamide -> Proton + Adenosine Diphosphate + Nicotinamide Ribotide  (cytosol)
   Genes: NMRK1
   Evidence: PMID 15137942

23. NAD (P) Transhydrogenase, EC 1.6.1.2
   Nicotinamide Adenine Dinucleotide Phosphate [mitochondrion] + Proton [cytosol] + Nicotinamide Adenine Dinucleotide - Reduced [mitochondrion] -> Proton [mitochondrion] + Nicotinamide Adenine Dinucleotide Phosphate - Reduced [mitochondrion] + Nicotinamide Adenine Dinucleotide [mitochondrion]
   Genes: NNT or NNT
   Evidence: PMID 12223207, 8647343, 9524818
   Note: TDV (2-6-2003)

24. NAD Kinase, EC 2.7.1.23
   Adenosine Triphosphate + Nicotinamide Adenine Dinucleotide -> Proton + Adenosine Diphosphate + Nicotinamide Adenine Dinucleotide Phosphate  (cytosol)
   Genes: NADK

25. NAD Nucleosidase, EC 3.2.2.5
   Water + Nicotinamide Adenine Dinucleotide -> Proton + Adenosine-5'-Diphosphate-Ribose + Nicotinamide  (cytosol)
   Evidence: PMID 8382685

26. NAD+ Diphosphatase, EC 3.6.1.22
   Water + Nicotinamide Adenine Dinucleotide -> 2 Proton + Adenosine Monophosphate + Nicotinamide Ribotide  (cytosol)
   Genes: NUDT12

27. Acid Phosphatase, EC 3.1.3.2
   Water + Nicotinamide Adenine Dinucleotide Phosphate -> Orthophosphate + Nicotinamide Adenine Dinucleotide  (cytosol)
   Genes: ACP3 or ACP5 or ACP4 or ACP1 or PXYLP1 or ACP6 or ACP7

Genes: CD38, NMNAT3, NMNAT1, NMNAT2, NAMPT, NNMT, PNP, NMRK1, NNT, NAPRT, QPRT, ENPP3, NUDT12, ENPP1, NADK, NADSYN1, NT5C2, NT5C, NT5C1B, NT5C1A, NT5C3A, NT5E, ACP3, ACP5, ACP4, ACP1, PXYLP1, ACP6, ACP7